Sensor protein dcuS (dcuS, b4125, UniProt P0AEC8)

Organism: Escherichia coli K-12 MG1655
EC: 2.7.13.3
Location: Cell inner membrane; Multi-pass membrane protein
General function: Signal transduction mechanisms
Specific function: Member of the two-component regulatory system dcuR/dcuS. Involved in the C4-dicarboxylate-stimulated regulation of the genes encoding the anaerobic fumarate respiratory system (frdABCD; nuoAN; dcuB; dcuC; sdhCDAB; etc.). Weakly regulates the aerobic C4-dicarboxylate transporter dctA. Activates dcuR by phosphorylation

Metabolites
Adenosine triphosphate; ADP

Gene Ontology
Function: adenyl nucleotide binding; adenyl ribonucleotide binding; ATP binding; binding; catalytic activity; kinase activity; molecular transducer activity; nucleoside binding; protein histidine kinase activity; protein kinase activity; purine nucleoside binding; signal transducer activity; transferase activity; transferase activity, transferring phosphorus-containing groups; two-component sensor activity
Process: biological regulation; cellular metabolic process; metabolic process; peptidyl-histidine phosphorylation; phosphate metabolic process; phosphorus metabolic process; phosphorylation; protein amino acid phosphorylation; regulation of biological process; regulation of cellular process; regulation of gene expression; regulation of macromolecule metabolic process; regulation of metabolic process; regulation of transcription; regulation of transcription, DNA-dependent; signal transduction; signal transmission; signaling process; two-component signal transduction system (phosphorelay)

References
PMID 9278503, PMID 7610040, PMID 15919996, PMID 9973351, PMID 16738553, PMID 12167640, PMID 9765574